Pathway figure: Renal Sensing of Bacterial Metabolites in the Gut-kidney Axis
Paper: Renal Sensing of Bacterial Metabolites in the Gut-kidney Axis. Orestes Foresto-Neto, et al. Kidney360. 2021 Sep 30;2(9):1501-1509. PMC8786145, F1

Caption: Gut microbiota dysbiosis and bacterial metabolites in the gut-liver-kidney axis. Gut dysbiosis induces bacterial translocation to the liver, where it promotes the release of proinflammatory cytokines, oxidative species, and profibrogenic factors. These molecules can enhance the gut dysbiosis and induce kidney damage. Renal dysfunction results in the accumulation of uremic toxins, which increase gut dysbiosis and liver damage. In contrast, gut dysbiosis promotes an increased release of indoxyl sulfate, p-cresol, LPS, and proinflammatory cytokines (due to the activation of the TLR4/MyD88/NF-κB pathway by LPS), which promote kidney damage. Also, gut dysbiosis increases the production of TMAO, which can promote further liver damage and trigger kidney dysfunction. TLR4, toll-like receptor 4; MyD88, myeloid differentiation primary response 88; TMAO, trimethylamine N-oxide.
